curcumin degradation

Organism: Escherichia coli K-12 MG1655
Source: EcoCyc 27.1

Identifier: PWY0-1527
Synonyms: curcumin metabolism
Pathway class: Secondary Metabolites Degradation
Evidence: experimental
References: PMID 21467222

Summary:
General Background

Curcumin and other curcuminoids are plant secondary metabolites produced by Curcuma longa (turmeric) (see MetaCyc pathway curcuminoid biosynthesis). Curcumin is the main yellow pigment of turmeric which is used as a spice and a pigment. In addition, curcumin has a range of medicinal properties including antioxidant, anti-inflammatory, anticancer and analgesic. Curcumin metabolism has been studied in humans and rodents and the production of reduced dihydro-, tetrahydro-, hexahydro- and octahydrocurcumin derivatives has been identified, with tetrahydrocurcumin and hexahydrocurcumin being the major products. These reduced curcumin derivatives may then be conjugated to form glucuronides, sulfates, or mixed glucuronides/sulfates. However, the mammalian enzymes and their encoding genes responsible for production of the reduced curcumin derivatives have not been identified. Tetrahydrocurcumin has been shown to have more potent antioxidative activity than curcumin (in [PMID 21467222] and reviewed in [PMID 17569222]).

Intestinal microorganisms have also been shown to metabolize curcumin. Curcumin metabolizing microorganisms were found in samples of human feces and the organism with the highest curcumin converting activity was isolated, cultured and identified as Escherichia coli. High curcumin converting activity was also identified in Escherichia coli K-12 substr. DH10B whose genome sequence has been determined. The curcumin metabolizing enzyme was purified from extracts of this organism and used to identify its encoding gene. Following gene cloning and overexpression, the recombinant enzyme was purified and characterized. The results showed that E. coli gene yncB (annotated as predicted oxidoreductase, Zn-dependent and NAD(P)-binding) encoded the curcumin-converting enzyme and it was renamed curA [PMID 21467222].

About This Pathway 

The purified product of Escherichia coli gene curA was shown to catalyze the NADPH-dependent, sequential reduction of curcumin first to the stable intermediate dihydrocurcumin, and then to the final end product tetrahydrocurcumin. These compounds were identified by mass spectrometry techniques. How curcumin enters the E. coli cell and the fate of tetrahydrocurcumin in E. coli is not yet known. However, the optimum culture conditions for curcumin-converting enzyme formation in Escherichia coli K-12 substr. DH10B included the use of 0.03% curcumin as the sole carbon source and 0.3% yeast extract as nitrogen source, suggesting further metabolism of curcumin under these conditions. It has also been speculated that tetrahydrocurcumin produced by human or animal gut microorganisms may be used for various activities in the body [PMID 21467222].

Steps:
1. curcumin + NADPH + H+ => dihydrocurcumin + NADP+ (RXN0-6676)
   enzyme: NADPH-dependent curcumin reductase, encoded by curA (b1449); inhibited by Fe2+, Cd2+, p-chloromercuribenzoate, diisopropyl fluorophosphate, phenylmethanesulfonyl fluoride, 5,5'-dithio-bis-2-nitrobenzoate, Hg2+, Cu2+, Ag+, iodoacetate, N-ethylmaleimide; Km curcumin 29 µM; evidence: experimental, PMID 21467222. Note: Time course studies showed that the enzyme first reduces curcumin to dihydrocurcumin and then dihydrocurcumin is sequentially reduced to tetrahydrocurcumin. The reaction products dihydrocurcumin and tetrahydrocurcumin were identified by a combination of liquid chromatography electrospray ionization mass spectrometry, fast atom bombardment mass spectrometry and UV-visible absorption spectra. [PMID 21467222].  The enzyme was shown to be NADPH-dependent. Activity loss during dialysis could be restored to high levels by addition of NADPH, while NADH was ineffective. It also had a relatively narrow substrate specificity, preferentially reducing curcumin. The alternative substrates 3-octene-2-one, 3-hepten-2-one, resveratrol and trans-2-octenal showed 59.7%, 28%, 14.8% and 8.13% of the activity towards curcumin, respectively [PMID 21467222].  Metal analysis showed that the enzyme contained no metal ions and its activity was unaffected by addition of various metal ions, or chelating agents. The enzyme activity showed a surprisingly wide range of pH stability from pH 4.5-12.0. It was not inhibited by carbonyl-specific reagents, reducing reagents, or chelating agents [PMID 21467222].
2. dihydrocurcumin + NADPH + H+ => tetrahydrocurcumin + NADP+ (RXN0-6677)
   enzyme: NADPH-dependent dihydrocurcumin reductase, encoded by curA (b1449); evidence: experimental, PMID 21467222

Genes (1): curA
